Equation: monacolin L carboxylate + reduced [NADPH--hemoprotein reductase] + O2 = monacolin J carboxylate + oxidized [NADPH--hemoprotein reductase] + H2O + H(+)
Left side:
- monacolin L carboxylate: CHEBI:79044; formula C19H29O4, charge -1; SMILES C[C@H]1C=C2C=C[C@H](C)[C@H](CC[C@@H](O)C[C@@H](O)CC(=O)[O-])[C@H]2CC1
- reduced [NADPH--hemoprotein reductase]: GENERIC:11964; reactive part FMNH2 (CHEBI:57618)
- O2 [dioxygen]: CHEBI:15379; formula O2, charge 0; SMILES O=O
Right side:
- monacolin J carboxylate: CHEBI:79035; formula C19H29O5, charge -1; SMILES C[C@H]1C=C2C=C[C@H](C)[C@H](CC[C@@H](O)C[C@@H](O)CC(=O)[O-])[C@H]2[C@@H](O)C1
- oxidized [NADPH--hemoprotein reductase]: GENERIC:11965; reactive part FMN (CHEBI:58210)
- H2O [water]: CHEBI:15377; formula H2O, charge 0; SMILES O
- H(+) [hydron]: CHEBI:15378; formula H, charge 1; SMILES [H+]
Reaction SMILES (left to right): [H][C@]12CC[C@@H](C)C=C1/C=C\[C@H](C)[C@@H]2CC[C@@H](O)C[C@@H](O)CC(=O)[O-].CC1=C(C)C=C2C(=C1)NC1=C(NC(=O)NC1=O)N2C[C@H](O)[C@H](O)[C@H](O)COP(=O)([O-])[O-].O=O>>[H][C@@]12C(=C[C@H](C)C[C@@H]1O)/C=C\[C@H](C)[C@@H]2CC[C@@H](O)C[C@@H](O)CC(=O)[O-].CC1=C(C)C=C2C(=C1)/N=C1/C(=O)[N-]C(=O)N=C1N2C[C@H](O)[C@H](O)[C@H](O)COP(=O)([O-])[O-].[H]O[H].[H+]
Status: approved, chemically balanced.

Enzymes curated in Swiss-Prot (3 proteins, 3 organisms):
- Aspergillus terreus: lovA (Q9Y7C8; physiological direction left-to-right; experimental; PMID:21495633)
- Aspergillus terreus (strain NIH 2624 / FGSC A1156): lovA (Q0C8M4; physiological direction left-to-right; experimental; PMID:21495633)
- Monascus pilosus (Red mold): mokC (Q3S2T8; by similarity)

Literature: PMID:21495633

Enzyme classification: EC 1.14.14.125, monacolin L hydroxylase
Cross-references: MetaCyc RXN-15674; KEGG R10794
Rhea entry RHEA:29599.
